# Thymidine phosphorylase (deoA, b4382, UniProt P07650); also called TdRPase

Organism: Escherichia coli K-12 MG1655
EC: 2.4.2.4
General function: Involved in transferase activity, transferring glycosyl groups
Specific function: The enzymes which catalyze the reversible phosphorolysis of pyrimidine nucleosides are involved in the degradation of these compounds and in their utilization as carbon and energy sources, or in the rescue of pyrimidine bases for nucleotide synthesis

## Pathways
Pyrimidine metabolism (PW000942); pyrimidine deoxyribonucleosides degradation (PW002063); salvage pathways of pyrimidine deoxyribonucleotides (PW002061)

## Reactions
5'-Deoxy-5-fluorouridine + Phosphate <=> 5-FU + 5-Deoxyribose-1-phosphate
5-FU + Deoxyribose 1-phosphate <=> 5-Fluorodeoxyuridine + Phosphate

## Metabolites
Deoxyribose 1-phosphate; Deoxyuridine; Inorganic phosphate; Phosphate; Thymidine; Thymine; Uracil

## Gene Ontology
Function: catalytic activity; pyrimidine-nucleoside phosphorylase activity; thymidine phosphorylase activity; transferase activity; transferase activity, transferring glycosyl groups; transferase activity, transferring pentosyl groups
Process: cellular aromatic compound metabolic process; cellular metabolic process; cellular nitrogen compound metabolic process; metabolic process; nitrogen compound metabolic process; nucleobase metabolic process; nucleobase, nucleoside and nucleotide metabolic process; nucleobase, nucleoside, nucleotide and nucleic acid metabolic process; nucleoside metabolic process; pyrimidine base metabolic process; pyrimidine nucleoside metabolic process

## References
PMID 9278503, PMID 7610040, PMID 16738553, PMID 9698549, PMID 6087276, PMID 6323164, PMID 2199449